MNXR119748: reaction in the MetaNetX namespace

Reaction: 18-carboxy candicinolide (MNXM147367) + 6 an oxidized ferredoxin [iron-sulfur] cluster (MNXM178) + 4 H2O (WATER) = candicinolide (MNXM147445) + 6 a reduced ferredoxin [iron-sulfur] cluster (MNXM169) + 5 H(+) (MNXM1) + 3 O2 (MNXM735438)
Mass and charge balanced.
Compounds:
- 18-carboxy candicinolide (MNXM147367; metacycM:CPD-17210), C53H72NO14, charge -1, SMILES CC1/C=C/C=C/C=C/C=C/C=C/C=C/C=C/C(O)CC2OC(O)(CC(O)CC(O)CCCC(=O)CCCC(=O)CC(=O)OC1C(C)CC(C)C(O)CC(=O)C1=CC=C(N)C=C1)CC(O)C2C(=O)[O-]
- an oxidized ferredoxin [iron-sulfur] cluster (MNXM178; metacycM:Oxidized-ferredoxins), Fe2S2*8, charge 2, SMILES [*][*][Fe+3]1([*][*])[S-2][Fe+3]([*][*])([*][*])[S-2]1
- H2O (WATER; mnx:WATER), H2O, charge 0, SMILES [H]O[H]
- candicinolide (MNXM147445; metacycM:CPD-17193), C53H75NO12, charge 0, SMILES CC1/C=C/C=C/C=C/C=C/C=C/C=C/C=C/C(O)CC2OC(O)(CC(O)CC(O)CCCC(=O)CCCC(=O)CC(=O)OC1C(C)CC(C)C(O)CC(=O)C1=CC=C(N)C=C1)CC(O)C2C
- a reduced ferredoxin [iron-sulfur] cluster (MNXM169; metacycM:Reduced-ferredoxins), Fe2S2*8, charge 1, SMILES [*][*][Fe+2]1([*][*])[S-2][Fe+3]([*][*])([*][*])[S-2]1
- H(+) (MNXM1; mnx:PROTON), H, charge 1, SMILES [H+]
- O2 (MNXM735438; chebi:15379), O2, charge 0, SMILES O=O
EC numbers: 1.14.15

The same reaction in each source database:
- MetaCyc RXN-15975: candicinolide + 3 dioxygen + 6 a reduced ferredoxin [iron-sulfur] cluster + 5 H+ => 18-carboxy candicinolide + 4 H2O + 6 an oxidized ferredoxin [iron-sulfur] cluster
